MNXR181604: alcohol dehydrogenase [NAD(P)+]

Reaction: H(+) (MNXM1) + NADPH (MNXM738702) + Palustradienal (MNXM7620) = NADP(+) (MNXM5) + Palustradienol (MNXM7621)
Mass and charge balanced.
Compounds:
- H(+) (MNXM1; mnx:PROTON), H, charge 1, SMILES [H+]
- NADPH (MNXM738702; chebi:57783), C21H26N7O17P3, charge -4, SMILES NC(=O)C1=CN([C@@H]2O[C@H](COP(=O)([O-])OP(=O)([O-])OC[C@H]3O[C@@H](N4C=NC5=C4N=CN=C5N)[C@H](OP(=O)([O-])[O-])[C@@H]3O)[C@@H](O)[C@H]2O)C=CC1
- Palustradienal (MNXM7620; chebi:81595), C20H30O, charge 0, SMILES CC(C)C1=CC2=C(CC1)[C@@]1(C)CCC[C@@](C)(C=O)[C@@H]1CC2
- NADP(+) (MNXM5; chebi:58349), C21H25N7O17P3, charge -3, SMILES NC(=O)C1=CC=C[N+]([C@@H]2O[C@H](COP(=O)([O-])OP(=O)([O-])OC[C@H]3O[C@@H](N4C=NC5=C4N=CN=C5N)[C@H](OP(=O)([O-])[O-])[C@@H]3O)[C@@H](O)[C@H]2O)=C1
- Palustradienol (MNXM7621; chebi:81594), C20H32O, charge 0, SMILES CC(C)C1=CC2=C(CC1)[C@@]1(C)CCC[C@@](C)(CO)[C@@H]1CC2
EC numbers: 1.1.1.71 (alcohol dehydrogenase [NAD(P)(+)])

The same reaction in each source database:
- ModelSEED rxn36278 (alcohol dehydrogenase [NAD(P)+]; ALCOHOL-DEHYDROGENASE-NADP+-RXN.c.metaexp.CPD-8714_CPD-8716_NADP_NADPH; alcohol dehydrogenase [NAD(P)]; alcohol:NAD(P)+ oxidoreductase; aldehyde reductase (NADPH/NADH); retinal reductase): NADP + Palustradienol = NADPH + H+ + Palustradienal
